Crosstalk between extrinsic and intrinsic apoptotic pathways
KEGG network element N00146, Homo sapiens
Type: Reference

Definition:
(FASLG,TNFSF10) -> (FAS,TNFRSF10B) -> FADD -> (CASP8,CASP10) -> BID -> (BAX,BAK1) -> CYCS == APAF1 -> CASP9 -> (CASP3,CASP7)

Steps:
(1) (FASLG,TNFSF10) activates (FAS,TNFRSF10B).
(2) (FAS,TNFRSF10B) activates FADD.
(3) FADD activates (CASP8,CASP10).
(4) (CASP8,CASP10) activates BID.
(5) BID activates (BAX,BAK1).
(6) (BAX,BAK1) leads to CYCS.
(7) CYCS forms a complex with APAF1.
(8) APAF1 activates CASP9.
(9) CASP9 activates (CASP3,CASP7).

Genes:
- FASLG; Fas ligand (GeneID 356)
- TNFSF10; TNF superfamily member 10 (GeneID 8743)
- FAS; Fas cell surface death receptor (GeneID 355)
- TNFRSF10B; TNF receptor superfamily member 10b (GeneID 8795)
- FADD; Fas associated via death domain (GeneID 8772)
- CASP8; caspase 8 (GeneID 841)
- CASP10; caspase 10 (GeneID 843)
- BID; BH3 interacting domain death agonist (GeneID 637)
- BAX; BCL2 associated X, apoptosis regulator (GeneID 581)
- BAK1; BCL2 antagonist/killer 1 (GeneID 578)
- CYCS; cytochrome c, somatic (GeneID 54205)
- APAF1; apoptotic peptidase activating factor 1 (GeneID 317)
- CASP9; caspase 9 (GeneID 842)
- CASP3; caspase 3 (GeneID 836)
- CASP7; caspase 7 (GeneID 840)

Network maps:
- Apoptosis (nt06524)
- Hepatocellular carcinoma (nt06263)
- Apoptosis (cancer) (nt06231)
- Alzheimer disease (nt06460)
- Pathways of neurodegeneration (nt06466)
- Human immunodeficiency virus 1 (HIV-1) (nt06161)
- Hepatitis B virus (HBV) (nt06162)
- Hepatitis C virus (HCV) (nt06163)
- Herpes simplex virus 1 (HSV-1) (nt06168)
- Human cytomegalovirus (HCMV) (nt06167)
- Kaposi sarcoma-associated herpesvirus (KSHV) (nt06164)
- Epstein-Barr virus (EBV) (nt06165)

Pathways:
- Apoptosis (hsa04210)

References:
- Vucic D et al. Ubiquitylation in apoptosis: a post-translational modification at the edge of life and death. Nat Rev Mol Cell Biol 12:439-52 (2011) doi:10.1038/nrm3143
- Strasser A. The role of BH3-only proteins in the immune system. Nat Rev Immunol 5:189-200 (2005) doi:10.1038/nri1568
- Tait SW and Green DR. Mitochondria and cell death: outer membrane permeabilization and beyond. Nat Rev Mol Cell Biol 11:621-32 (2010) doi:10.1038/nrm2952
- Beesoo R et al. Apoptosis inducing lead compounds isolated from marine organisms of potential relevance in cancer treatment. Mutat Res 768:84-97 (2014) doi:10.1016/j.mrfmmm.2014.03.005
